Organism: Mus musculus
Assembly: Homotetramer

Components:
- Matn2 (Matrilin-2, UniProt O08746), 4 copies

Evidence: biological system reconstruction evidence based on inference from background scientific knowledge used in manual assertion (ECO:0005547)
References: PMID 15075323, PMID 10367731, PMID 10224097, PMID 29310791

Complex: Matrilin-2 complex
Complex Portal accession: CPX-4467
Also called: Matrilin-2 homotetramer

A extracellular matrix complex that mediates interactions between major components of the extracellular matrix and contributes to their fibrillar network. Compared to cartilage-specific Matrilin-1 and -3, Matrilin-2 and -4 have a broad tissue distribution.

Properties: The structure of all matrilins is conserved: one or two von Willebrand factor A-like domains are interspersed by a variable number of epidermal growth factor-like calcium-binding domains and a small, C-terminal coiled-coil alpha-helical domain that facilitates oligomerisation.

Gene Ontology: matrilin complex (GO:0120216); calcium ion binding (GO:0005509); extracellular matrix structural constituent (GO:0005201); extracellular matrix organization (GO:0030198); extracellular matrix (GO:0031012)